Curated chemical-gene interactions, Comparative Toxicogenomics Database
Organism: Rattus norvegicus

Effects on cell and tissue processes:
- [acetosulfame affects lipid metabolic process] which results in increased abundance of the compound, in Plasma (PMID 35588986)
- [daidzein affects lipid metabolic process] which results in decreased abundance of the compound, in Plasma (PMID 39954026)
- [Genistein affects lipid metabolic process] which results in decreased abundance of the compound, in Plasma (PMID 39954026)

Compound: phosphatidal ethanolamines (MeSH C020791)
